3-nitropropionic acid
organism not stated, Comparative Toxicogenomics Database, MeSH C015392

Effects on cell and tissue processes:
- 3-nitropropionic acid results in decreased ATP biosynthetic process, in Mitochondria (PMID 29753867)
- 3-nitropropionic acid results in decreased succinate dehydrogenase (ubiquinone) activity, in Mitochondria (PMID 29753867)
